Organism: Homo sapiens

Receptors in cell-cell communication lists:
1. PLXNB2 (Plexin-B2): listed by Baccin 2019 (via LIANA), CellChatDB (via LIANA), CellChatDB v2, CellPhoneDB (via LIANA), CellPhoneDB v5, CellTalkDB, Cellinker (via LIANA), ConnectomeDB2025, EMBRACE (via LIANA), LIANA consensus, LRdb, NicheNet v2, OmniPath ligrecextra, Ramilowski 2015, connectomeDB2020, iTALK; SEMA4 signalling; cell-cell contact; Signaling by Semaphorin; ligand-receptor; plasma membrane ligand; inferred from the human pair; literature supported; PMID 27533782, 26198319, 32196115, 32103204, 21122816, 26633812
2. PLXNB1 (Plexin-B1): listed by NicheNet v2
3. PLXNB3 (Plexin-B3): listed by NicheNet v2
4. SEMA5A (Semaphorin-5A): listed by Cellinker (via LIANA)

Ligand: SEMA4G
Protein name: Semaphorin-4G